Curated chemical-gene interactions, Comparative Toxicogenomics Database
Organism: Dreissena polymorpha

Interactions in context:
- [Chlorpyrifos co-treated with the compound] results in decreased expression of ACHE protein (PMID 16085276)

Compound: terbutylazine (MeSH C037565)
